Prolyl-2-naphthylamide
KEGG compound C03305

Properties
Formula: C15H16N2O
Exact mass: 240.1263
Mol weight: 240.30

Cross-references
PubChem: 6160
NIKKAJI: J2.741.530J
